ECT1, ethanolamine-phosphate cytidylyltransferase (Saccharomyces cerevisiae S288c)
============================================================

Lipid-related gene in the LIPID MAPS Proteome Database (LMP007193). Gene ID 852890. UniProt P33412.

Synonyms: MUQ1
Alternate names: ethanolamine-phosphate cytidylyltransferase
EC Number: 2.7.7.14
Catalytic Activity: CTP + ethanolamine phosphate = diphosphate + CDP-ethanolamine.
Function: Ethanolamine-phosphate cytidylyltransferase which catalyzes the second step of phosphatidylethanolamine biosynthesis. Involved in the maintenance of plasma membrane and required for proper sporulation. {ECO:0000269 PubMed:17761681, ECO:0000269 PubMed:18776695}.
Induction: By isooctane. {ECO:0000269 PubMed:11055939}.
Pathway: Phospholipid metabolism; phosphatidylethanolamine biosynthesis; phosphatidylethanolamine from ethanolamine: step 2/3.
Similarity: Belongs to the cytidylyltransferase family. {ECO:0000305}.
Subcellular Location: Cytoplasm {ECO:0000269 PubMed:14562095}. Nucleus {ECO:0000269 PubMed:14562095}.
KEGG pathways: Glycerophospholipid metabolism; Metabolic pathways
Reactome pathways: Synthesis of PE
GO function: ethanolamine-phosphate cytidylyltransferase activity (IDA)
GO process: phosphatidylethanolamine biosynthetic process (IMP)
GO component: cytoplasm (IEA); nucleus (IEA)
Domains: Cytidyltransferase-like domain; Rossmann-like alpha/beta/alpha sandwich fold